# CcpA regulon

Organism: Macrococcus caseolyticus JCSC5402
Source: RegPrecise 3
Regulator type: Transcription factor
Regulation mode: repressor (activator)
Size: 49 genes in 24 operons
Method: comparative genomics reconstruction; positions are relative to the first gene's start codon

Regulated operons:
- ccpA. Site: AATAAAACGTTTTCAG at -25 (score 4.1). Genes: ccpA (MCCL_1413): catabolite control protein A.
- acsA. Site: ATGAAAACGATTACAC at 0 (score 4.7). Genes: acsA (MCCL_1409): acetyl-CoA synthetase.
- treP-treA-treR. Site: TTGAAAACCCTTTCAG at -49 (score 4.4). Genes: treP (MCCL_1938): phosphotransferase system trehalose-specific enzyme IIBC component homolog; treA (MCCL_1937): trehalose-6-phosphate hydrolase; treR (MCCL_1936): trehalose-6-phosphate-responsive transcriptional regulator.
- sdhC-sdhA-sdhB. Site: ATGTAATCGGTTTCTT at -85 (score 4.5). Genes: sdhC (MCCL_1319): succinate dehydrogenase cytochrome b subunit; sdhA (MCCL_1318): succinate dehydrogenase flavoprotein subunit; sdhB (MCCL_1317): succinate dehydrogenase iron-sulfur protein subunit.
- SA2109. Site: GTGAAAACGTTTTCGT at -103 (score 4.3). Genes: SA2109 (MCCL_0079): probable amino-acid or metabolite transporter.
- SA0511. Site: ATGTAAGCGTTTCTAA at -94 (score 4.3). Genes: SA0511 (MCCL_1856): uncharacterized epimerase/dehydratase.
- rocA-rocD. Site: ATGTAAGGGTTTTCTA at -44 (score 4.7). Genes: rocA (MCCL_0582): 1-pyrroline-5-carboxylate dehydrogenase; rocD (MCCL_0583): ornithine aminotransferase.
- rbsR2-rbsK. Sites: TTGTAATCGATTTCAT at -65 (score 4.8); ATGTAATCGGTTACAC at -34 (score 4.5). Genes: rbsR2 (MCCL_0348): transcriptional repressor of ribose operon; rbsK (MCCL_0349): ribokinase.
- putP. Site: ATGAAAACGCTTAAAT at -94 (score 4.9). Genes: putP (MCCL_1639): high affinity proline permease.
- putA. Site: TTTAAAGCGTTTTCAT at -52 (score 4.9). Genes: putA (MCCL_1451): proline dehydrogenase.
- pflB-pflA. Site: TTTTAAACGTTTACAT at -94 (score 4.8). Genes: pflB (MCCL_0434): Pyruvate formate lyase; pflA (MCCL_0433): Pyruvate formate lyase activating enzyme.
- pfkA-pykA. Site: TTTAAAACGTTTTCAT at -100 (score 4.8). Genes: pfkA (MCCL_1365): 6-phosphofructokinase; pykA (MCCL_1364): pyruvate kinase.
- nupC. Site: TGTTTAGCGCTTTCAT at -70 (score 4). Genes: nupC (MCCL_1890): pyrimidine nucleoside transporter.
- nhaC. Site: AAGAAAGCGTTTTCAT at -34 (score 5.1). Genes: nhaC (MCCL_1807): Na+/H+ antiporter NnaC homolog.
- mdxE-mdxF-mdxG-malR-MCCL_0357-gfoA-gfoB-gfoI-msmX-malA. Site: ATGAAAACGTTTTCTT at -43 (score 5). Genes: mdxE (MCCL_0353): putative maltodexrtrin ABC transporter, substrate-binding protein; mdxF (MCCL_0354): putative maltodexrtrin ABC transporter, permease protein 1; mdxG (MCCL_0355): putative maltodexrtrin ABC transporter, permease protein 2; malR (MCCL_0356): maltose operon transcriptional repressor; MCCL_0357: trehalosemaltose utilization protein; gfoA (MCCL_0358): putative glucose dehydrogenase A; gfoB (MCCL_0359): putative glucose dehydrogenase B; gfoI (MCCL_0360): putative sugar isomerase; msmX (MCCL_0361): putative maltodexrtrin ABC transporter, ATP-binding protein; malA (MCCL_0362): alpha-D-1,4-glucosidase.
- gudP. Site: TTGTAATCGATTTCAT at -82 (score 4.8). Genes: gudP (MCCL_1800): glucarate transporter.
- gudB. Site: TTGGTAGCGTTTTCAA at -93 (score 4.6). Genes: gudB (MCCL_0584): NAD-specific glutamate dehydrogenase.
- gntR-gntK-gntP. Site: AcGAAAGCGtTTaCAa at -325 (score 4.6). Genes: gntR (MCCL_0405): gluconate operon transcriptional repressor; gntK (MCCL_0406): gluconokinase; gntP (MCCL_0407): gluconate permease.
- glpT-ugpC. Site: TTGTAAAGGCTTTCTT at -82 (score 4.7). Genes: glpT (MCCL_0370): glycerol-3-phosphate transporter; ugpC (MCCL_0371): SN-glycerol-3-phosphate transport ATP-binding protein ugpC homolog.
- glpF-glpK-glpD. Site: TTGACAACGTTTACAT at -133 (score 4.7). Genes: glpF (MCCL_0891): glycerol uptake facilitator; glpK (MCCL_0892): glycerol kinase; glpD (MCCL_0893): aerobic glycerol-3-phosphate dehydrogenase.
- fruR-fruB-fruA. Site: ATGAAAGTGTTCACAA at -28 (score 3.9). Genes: fruR (MCCL_0452): transcription repressor of fructose operon, DeoR family; fruB (MCCL_0453): fructose 1-phosphate kinase; fruA (MCCL_0454): PTS system fructose-specific IIABC component.
- fhs. Site: ATGAAAGCGTTATCTT at -62 (score 4.7). Genes: fhs (MCCL_1408): formyltetrahydrofolate synthetase.
- citZ-citC. Site: GTGAAAGCCATTACAT at 0 (score 4.4). Genes: citZ (MCCL_1362): citrate synthase; citC (MCCL_1361): isocitrate dehydrogenase.
- citB. Site: ATGTAAAGGCTTTATC at -36 (score 4). Genes: citB (MCCL_1008): aconitate hydratase.

Biological process: Carbon catabolism
Effector: HPr, phosphocarrier protein; Fructose-1,6-diphosphate
Regulator family: LacI
Regulator locus tag: MCCL_1413
Regulog: CcpA - Staphylococcaceae
